A KEGG ortholog group

[Functional classification]
  KEGG Orthology (KO) > Not Included in Pathway or Brite > Unclassified: signaling and cellular processes > Cell growth

Name of this ortholog: mid-cell-anchored protein Z
KEGG ortholog K20073
Symbol: mapZ, locZ

[References]
  Novakova L et al. Identification of multiple substrates of the StkP Ser/Thr protein kinase in Streptococcus pneumoniae. J Bacteriol 192:3629-38 (2010) doi:10.1128/JB.01564-09
  Fleurie A et al. MapZ marks the division sites and positions FtsZ rings in Streptococcus pneumoniae. Nature 516:259-262 (2014) doi:10.1038/nature13966
